A compound

Properties:
* Formula: C23H41NO2
* Exact mass: 363.3137
* Mol weight: 363.58

Classification:
* Phytochemical compounds > Alkaloids > Alkaloids derived by amination reactions > Steroid alkaloids

Name of this compound: Terminaline
KEGG compound C10825

Cross-references:
* CAS: 15112-49-9
* PubChem: 13008
* KNApSAcK: C00002266
* NIKKAJI: J14.128C
